Organism: Campylobacter jejuni (strain RM1221)

Sub-pathway: glycine from L-serine
Step 1 of 1: Serine hydroxymethyltransferase, gene glyA (CJE0451), UniProt Q5HW65, EC 2.1.2.1
  (6R)-5,10-methylene-5,6,7,8-tetrahydrofolate + glycine + H2O = (6S)-5,6,7,8-tetrahydrofolate + L-serine [RHEA:15481]
  Cofactors: pyridoxal 5'-phosphate
  Location: Cytoplasm
  Function: Catalyzes the reversible interconversion of serine and glycine with tetrahydrofolate (THF) serving as the one-carbon carrier. This reaction serves as the major source of one-carbon groups required for the biosynthesis of purines, thymidylate, methionine, and other important biomolecules. Also exhibits THF-independent aldolase activity toward beta-hydroxyamino acids, producing glycine and aldehydes, via a retro-aldol mechanism.
  Evidence for the pathway: by sequence model

Pathway: glycine biosynthesis (amino-acid biosynthesis) in Campylobacter jejuni (strain RM1221).
